Organism: Bacillus thuringiensis (strain Al Hakam)

Member: tRNA (guanine-N(7)-)-methyltransferase, gene trmB (BALH_4273), UniProt A0RJT7, EC 2.1.1.33
  guanosine(46) in tRNA + S-adenosyl-L-methionine = N(7)-methylguanosine(46) in tRNA + S-adenosyl-L-homocysteine [RHEA:42708]
  Function: Catalyzes the formation of N(7)-methylguanine at position 46 (m7G46) in tRNA.
  Evidence for the pathway: by sequence model

Pathway: N(7)-methylguanine-tRNA biosynthesis (trna modification) in Bacillus thuringiensis (strain Al Hakam).
